Relations of Homo sapiens CEP97 in Comparative Toxicogenomics Database, through Pathway Commons
This database curates links between chemicals and genes. Its gene-to-gene pairs are inferred by rule, often only because both genes are linked to the same chemical, so the cited papers may not show a direct effect.

CEP97 has its state changed by AQP7 [PMID 11972053, 32406909]; AQP9 [PMID 11972053, 19341753, 32406909]; AS3MT [PMID 28537708, 32406909]; CTSL [PMID 23968587, 32406909]; GSTO1 [PMID 16930657, 32406909]; PNP [PMID 12928150, 19248796, 32406909]; SLCO1B1 [PMID 16479312, 32406909].
CEP97 is affected by 2-palmitoylglycerol [PMID 37199045]; 4,4'-sulfonyldiphenol [PMID 31601247]; Vitamin E [PMID 19244175]; all-trans-retinoic acid [PMID 33167477]; arsenite(3-) [PMID 32406909]; bisphenol A [PMID 31601247]; doxorubicin [PMID 29803840]; ivermectin [PMID 32959892]; methyl methanesulfonate [PMID 23649840]; paracetamol [PMID 22230336]; sodium arsenite [PMID 21457566]; sunitinib [PMID 31533062]; urethane [PMID 28818685]; valproic acid [PMID 23179753, 28001369].
CEP97 is in a complex with G3BP1.